Ubiquinone Biosynthesis in Geobacter sulfurreducens PCA
Subsystem of Published model iJS747, a genome-scale metabolic model of Geobacter sulfurreducens PCA. It holds 1 reaction and 1 gene.
The model file names no subsystems; reactions are grouped by the subsystem or pathway that their identifiers have in BiGG, VMH, KEGG or MetaCyc, so a group may be only a fragment of its pathway.

1. URFGTT, EC 2.1.1.163, 2.1.1.201
   2ombz + amet → 2ommb + ahcys + h  (cytoplasm)
   Genes: GSU0867